EC 3.6.1.9: nucleotide diphosphatase (BRENDA) (part 5 of 7)
Reaction: a nucleoside triphosphate + H2O = A nucleotide + diphosphate

Protein in Mus musculus: studied in [Belli 1994, Abney 1976, Evans 1973, Zalatan 2006, Yamada 2006, Simao 2010]; Enpp1 (P06802) (expressed as haemagglutinin-tagged fusion protein in COS-1 cells or HeLa cells) [Gijsbers 2003]; Enpp5 (Q9EQG7) [Gijsbers 2001]; Enpp1 (P06802) (recombinant enzyme) [Cimpean 2004]; Enpp1 (P06802) [Lee 2017]
Natural substrates and products in Mus musculus: ATP + H2O -> AMP + diphosphate [Belli 1994, Evans 1973, Lee 2017]; UDP-alpha-D-galactose + H2O -> UMP + alpha-D-galactose-1-phosphate [Abney 1976, Evans 1973]; NAD+ + H2O -> NMN + AMP [Evans 1973]; NADH + H2O -> NMNH + AMP [Evans 1973]; UDP-N-acetyl-alpha-D-glucosamine + H2O -> UMP + N-acetyl-alpha-D-glucosaminyl-1-phosphate [Evans 1973]; functional enzyme is required in carminerin-deficiency to suppress the resulting pathological endochondral ossifications [Yamada 2006]; CTP + H2O -> CMP + diphosphate [Lee 2017]; GTP + H2O -> GMP + diphosphate [Lee 2017]; UTP + H2O -> UMP + diphosphate [Lee 2017]
Substrates and products in Mus musculus: p-nitrophenyl phenylphosphonate + H2O -> p-nitrophenol + phenylphosphonate (phosphodiesterase-1 activity) [Belli 1994]; p-nitrophenyl-dTMP + H2O -> p-nitrophenol + dTMP (Ca2+-dependent) [Evans 1973]; p-nitrophenyl thymidine 5'-monophosphate + H2O -> ? [Gijsbers 2003]; 4-nitrophenyl phosphate dianion + H2O -> 4-nitrophenol + phosphate [Zalatan 2006]; 4-nitrophenyl phosphate monoanion + H2O -> 4-nitrophenol + phosphate (72fold higher activity than with 4-nitrophenyl phosphate dianion) [Zalatan 2006]; bis-4-nitrophenyl phosphate + H2O -> 4-nitrophenol + phosphate (2000fold higher activity than with 4-nitrophenyl phosphate dianion) [Zalatan 2006]; methyl 4-nitrophenyl phosphate + H2O -> 4-nitrophenol + methyl phosphate (200fold higher activity than with 4-nitrophenyl phosphate dianion) [Zalatan 2006]; p-nitrophenyl 5'-thymidine monophosphate + H2O -> 4-nitrophenol + TMP (1500000fold higher activity than with 4-nitrophenyl phosphate dianion) [Zalatan 2006]; 4-nitrophenyl phosphate + H2O -> 4-nitrophenol + phosphate [Simao 2010]; 4-nitrophenyl-TMP + H2O -> 4-nitrophenol + TMP [Simao 2010]; ADP + H2O -> AMP + phosphate [Simao 2010]; ATP + H2O -> AMP + diphosphate [Simao 2010]; diphosphate + H2O -> phosphate [Simao 2010]; the enzyme does not hydrolyze pyridoxal 5'-phosphate [Simao 2010]; 4-nitrophenyl-5'-thymidine monophosphate + H2O -> 4-nitrophenol + 5'-thymidine monophosphate (artificial substrate) [Lee 2017]; NPP1 hydrolyzes a wide range of phosphodiester bonds, e.g. in nucleoside triphosphates, (cyclic) dinucleotides, and nucleotide sugars yielding nucleoside 5'-monophosphates as products. Its main substrate is ATP which is cleaved to AMP and diphosphate. Purine nucleotides (ATP and GTP) are better substrates than pyrimidine nucleotides (CTP and UTP) [Lee 2017]
Metals and ions in Mus musculus: Ca2+ (2fold activation at 10 mM) [Evans 1973]; Mg2+ (2fold activation at 10 mM) [Evans 1973]; CaCl2 (2-5 mM restores activity of EDTA-inhibited enzyme) [Gijsbers 2001]; MgCl2 (2-5 mM partially restores activity of EDTA-inhibited enzyme) [Gijsbers 2001]; ZnCl2 (2-5 mM restores activity of EDTA-inhibited enzyme) [Gijsbers 2001]
Inhibitors (-) in Mus musculus: EDTA (strong inhibition at 1 mM, partially reversed by Mg2+, complete reactivation at 10 mM Ca2+) [Evans 1973]; EGTA (strong inhibition at 1 mM, partially reversed by Mg2+, complete reactivation at 10 mM Ca2+) [Evans 1973]; UDP-galactose (competitive inhibition, Ki: 29 mM) [Evans 1973]; EDTA (activity can be restored by addition of 2-5 mM ZnCl2 or CaCl2, but only partially by 2-5 mM MgCl2) [Gijsbers 2001]
Ki in Mus musculus: 29 mM for UDP-galactose (competitive inhibition) [Evans 1973]
KM in Mus musculus: 21 mM for p-nitrophenyl deoxyTMP [Evans 1973]; substrate methyl 4-nitrophenyl phosphate, KM-value greater than 2 mM, substrate bis-4-nitrophenyl phosphate, KM-value greater than 1 mM [Zalatan 2006]; 0.11 mM for p-nitrophenyl 5'-thymidine monophosphate (25°C, pH 8.0) [Zalatan 2006]; kinetic analysis [Lee 2017]; 0.046 mM for ATP (pH and temperature not specified in the publication) [Lee 2017]; 0.21 mM for 4-nitrophenyl-5'-thymidine monophosphate (pH and temperature not specified in the publication, liver enzyme) [Lee 2017]; 1.2 mM for CTP (pH and temperature not specified in the publication) [Lee 2017]; 4.2 mM for GTP (pH and temperature not specified in the publication) [Lee 2017]; 4.3 mM for UTP (pH and temperature not specified in the publication) [Lee 2017]
kcat in Mus musculus: 8.7 s-1 for CTP (pH and temperature not specified in the publication) [Lee 2017]; 16 s-1 for ATP (pH and temperature not specified in the publication) [Lee 2017]; 200 s-1 for UTP (pH and temperature not specified in the publication) [Lee 2017]; 820 s-1 for GTP (pH and temperature not specified in the publication) [Lee 2017]
kcat/KM in Mus musculus: 7.25 mM-1 s-1 for CTP (pH and temperature not specified in the publication) [Lee 2017]; 46.5 mM-1 s-1 for UTP (pH and temperature not specified in the publication) [Lee 2017]; 195.2 mM-1 s-1 for GTP (pH and temperature not specified in the publication) [Lee 2017]; 347.8 mM-1 s-1 for ATP (pH and temperature not specified in the publication) [Lee 2017]
Function in Mus musculus: evolution (ecto-nucleotide pyrophosphatase/phosphodiesterase 1 (NPP1) is a metalloenzyme that belongs to the NPP family, which comprises seven subtypes (NPP1-7)) [Lee 2017]; physiological function (the enzyme is involved in various biological processes including bone mineralization, soft tissue calcification, insulin receptor signalling, cancer cell proliferation and immune modulation) [Lee 2017]
Localisation in Mus musculus: plasma membrane (surface membrane) [Abney 1976]; plasma membrane [Evans 1973, Gijsbers 2003, Simao 2010]; membrane (NPP1 is a homodimeric type II transmembrane glycoprotein with an N-terminal transmembrane domain) [Lee 2017]
Source tissue in Mus musculus: lymphocyte [Abney 1976]; spleen [Abney 1976]; liver [Evans 1973, Lee 2017]; chondrocyte (deficient in carminerin, encoded by Cst10. Functional enzyme is required in carminerin-deficiency to suppress the resulting pathological endochondral ossifications) [Yamada 2006]; brain [Lee 2017]
Post-translational modification in Mus musculus: glycoprotein (N-linked oligosaccharides, human 120 kDa-precursor form possesses high-mannose oligosaccharides, which disappear in the mature 130 kDa form) [Belli 1994]; phosphoprotein (autophosphorylation) [Belli 1994]; glycoprotein (5% neutral sugar content, glucosamine, sialic acid, glucose, galactose, mannose, fucose) [Evans 1973]; phosphoprotein (mutations D358N and H362Q still allow a weak labeling, whereas mutation His517, Asp200, Asp405 and His406 completely abolish autophosphorylation in presence of ATP) [Gijsbers 2001]; glycoprotein (NPP1 is a homodimeric type II transmembrane glycoprotein) [Lee 2017]
Variants in Mus musculus: DELTA804-905 (mutation results in complete loss of activity, protein remains entirely intracellular) [Gijsbers 2003]; K173Q (polymorphisms of NPP1 is associated with the aetiology of insulin resistance, does not affect the dimerization or catalytic activity of NPP1 and does not endow NPP1 with an affinity for the insulin receptor) [Gijsbers 2003]; D200N (mutation abolishes formation of the nucleotidylated intermediate) [Gijsbers 2001]; D358N (mutant enzyme can still form nucleotidylated catalytic intermediates but is hampered in the second step of catalysis) [Gijsbers 2001]; F239A (mutation halves activity, decreased ability to trap the catalytic intermediate) [Gijsbers 2001]; F239Q (decreased activity and level of covalent intermediate of the mutant may be accounted for by a decreased binding of the substrate) [Gijsbers 2001]; H362Q (mutant enzyme can still form nucleotidylated catalytic intermediates but is hampered in the second step of catalysis) [Gijsbers 2001]; H406Q (mutation abolishes formation of the nucleotidylated intermediate) [Gijsbers 2001]; K237A (mutation halves activity) [Gijsbers 2001]; T238S (mutant enzyme can still form nucleotidylated catalytic intermediates but is hampered in the second step of catalysis) [Gijsbers 2001]; H242L (60% decrease in enzymic acitivity) [Cimpean 2004]; H242L/V246A (60% decrease in enzymic acitivity) [Cimpean 2004]; chimera of enzyme catalytic domain fused to the N- and C-terminal domains of rat NPP2, a lysophospholipase D enzyme. Chimera is hyperactive in enzymic activity, but shows no lysophospholipase D activity. Second chimera of enzyme N- and/or C-terminal domains fused to the catalytic domain of NPP2 is completely inactive [Cimpean 2004]; V246A (40% decrease in enzymic acitivity) [Cimpean 2004]
Subunits in Mus musculus: dimer (2 * 120000, reducing SDS-PAGE) [Belli 1994]; monomer (1 * 130000, SDS-PAGE) [Evans 1973]; homodimer (NPP1 is a homodimeric type II transmembrane glycoprotein characterized by an N-terminal transmembrane domain, two somatomedin-B-like domains, a catalytic domain and a C-terminal nuclease-like domain) [Lee 2017]
Molecular weight in Mus musculus: 120000 Da (2 * 120000, reducing SDS-PAGE) [Belli 1994]; 240000 Da (non-reducing SDS-PAGE) [Belli 1994]; 130000 Da (gel filtration, SDS-PAGE) [Evans 1973]; 125000 Da (gel filtration) [Simao 2010]
pH optimum in Mus musculus: 9.6 [Evans 1973]
Stability in Mus musculus: slight loss of activity if repeated freezed and thawed [Evans 1973]
Crystal structure in Mus musculus: in absence of ligands and in complex with vanadate or AMP. Comparison of bimetallo active site with Escherichia coli alkaline phosphatase [Zalatan 2006]
Cloning in Mus musculus: expression in Cos-7 and mouse Ltk- cells [Belli 1994]; wild-type enzyme NPP1 and NPP1-DELTA804-905 is expressed in COS cells as fusions with enhanced green fluorescent protein [Gijsbers 2003]; mutants expressed in COS-1 cells [Gijsbers 2001]; expressed in COS-1 cells [Simao 2010]
Purification in Mus musculus: to homogeneity, chromatography techniques [Evans 1973]
Names used in Mus musculus: nucleotide pyrophosphatase/phosphodiesterase-I [Belli 1994]; nucleotide pyrophosphatase/phosphodiesterase NPP1 [Gijsbers 2003]; NPP1 [Gijsbers 2001, Simao 2010, Lee 2017]; nucleotide pyrophosphatase [Gijsbers 2001, Simao 2010]; nucleotide pyrophosphatase/phosphodiesterase-1 [Simao 2010]; PC-1 [Simao 2010]; plasma cell membrane glycoprotein-1 [Simao 2010]; see also EC 3.1.4.1 [Lee 2017]; nucleotide pyrophosphatase/phosphodiesterase 1 [Lee 2017]

Protein in Triticum aestivum: NPP (D9YT79) (cf. EC 3.1.4.1) [Joye 2011, Joye 2010]
Substrates and products in Triticum aestivum: 4-nitrophenyl phosphate + H2O -> 4-nitrophenol + phosphate [Joye 2011]; ATP + H2O -> ADP + phosphate [Joye 2011]; CTP + H2O -> CDP + phosphate [Joye 2011]; GTP + H2O -> GDP + phosphate [Joye 2011]; the structural requirements and the conservation of the amino acids of the catalytic site of TaNPPr and, by extension, probably of all NPPs, are very stringent [Joye 2011]; NAD+ + H2O -> NMN + AMP [Joye 2011, Joye 2010]; NADH + H2O -> NMNH + AMP [Joye 2011, Joye 2010]; NADPH + H2O -> NMNH + adenosine 2',5'-phosphate [Joye 2011]; TTP + H2O -> TDP + phosphate [Joye 2011]; 4-nitrophenyl-5'-TMP + H2O -> 4-nitrophenol + 5'-TMP [Joye 2010]; ADP-ribose + H2O -> AMP + phosphoribose (best substrate) [Joye 2010]; ATP + H2O -> ADP + phosphate (low activity) [Joye 2010]; CTP + H2O -> CDP + phosphate (low activity) [Joye 2010]; GTP + H2O -> GDP + phosphate (low activity) [Joye 2010]; NADP+ + H2O -> NMN + adenosine 2',5'-phosphate [Joye 2010]; NADPH + H2O -> NMNH + adenosine 2',5'-phosphate (high activity) [Joye 2010]; TTP + H2O -> TDP + phosphate (low activity) [Joye 2010]
Metals and ions in Triticum aestivum: metal binding enzyme [Joye 2011]; Zn2+ (activates) [Joye 2010]
Inhibitors (-) in Triticum aestivum: AMP [Joye 2010]; EDTA (activity is restorable by Zn2+) [Joye 2010]; poor inhibition by imidazole at 2 mM [Joye 2010]
KM in Triticum aestivum: Michaelis-Menten kinetics [Joye 2010]
Specific activity in Triticum aestivum: 188.2 µmol/min/mg (purified recombinant enzyme, pH 8.7, 35°C) [Joye 2010]
Function in Triticum aestivum: evolution (the enzyme belongs to the superfamily of the alkaline phosphatases) [Joye 2011]
Localisation in Triticum aestivum: membrane (transmembrane enzyme) [Joye 2011]; membrane (contains a putative transmembrane domain) [Joye 2010]
Variants in Triticum aestivum: E199A (site-directed mutagenesis, the mutant shows increased activity with substrate 4-nitrophenyl phosphate compared to the wild-type) [Joye 2011]; E199D (site-directed mutagenesis, the mutation doubles the enzyme activity against NAD(H)) [Joye 2011]; F194S (site-directed mutagenesis, the mutation increases the relative enzyme activity against adenosine 5'-monophosphate-containing substrates, although the overall enzyme activity of the mutant enzyme decreases compared to the wild-type) [Joye 2011]; H255A (site-directed mutagenesis, mutation of the highly conserved residue into an apolar increases enzyme activity against most phosphodiester substrates) [Joye 2011]; construction and 3D structure model of the truncated form of wheat nucleotide pyrophosphatase/phosphodiesterase, overview [Joye 2011]; N153A (site-directed mutagenesis, the mutant shows increased activity with substrate 4-nitrophenyl phosphate compared to the wild-type) [Joye 2011]; N165A (site-directed mutagenesis, the mutant shows increased activity with substrate 4-nitrophenyl phosphate compared to the wild-type) [Joye 2011]; T132A (site-directed mutagenesis, substitution of the highly conserved catalytic residue results in an inactive mutant) [Joye 2011]; T132S (site-directed mutagenesis, substitution of the highly conserved catalytic residue results in an inactive mutant) [Joye 2011]
Subunits in Triticum aestivum: oligomer [Joye 2010]
pH optimum in Triticum aestivum: 8.7 (assay at) [Joye 2011]; 12 [Joye 2010]
Temperature optimum in Triticum aestivum: 35 °C (assay at) [Joye 2011]; 70 °C [Joye 2010]
pH stability in Triticum aestivum: 5-12 (purified enzyme, 35°C, 30 min, over 75% activity remaining) [Joye 2010]
Thermal stability in Triticum aestivum: 70 °C (purified enzyme, pH 8.7, 30 min, stable, 75% activity remaining after 90 min) [Joye 2010]; 80 °C (purified enzyme, pH 8.7, half-life is 5 min) [Joye 2010]
Cloning in Triticum aestivum: expression of wild-type and mutant enzymes in Pichia pastoris, the enzymes are secreted [Joye 2011]; DNA and amino acid sequence determination and analysis, cloning in Escherichia coli TOP10 cells, and overexpression as His6-tagged protein in Escherichia coli strain BL21 (DE3)pLysS cells using pEXP5-CT/TOPO vector. Expression in Pichia pastoris strain X-33 [Joye 2010]
Purification in Triticum aestivum: recombinant wild-type and mutant enzymes from Pichia pastoris culture medium by concanavalin A affinity chromatography, elution with methyl-alpha-D-glucopyranoside, anion exchange chromatography, dialysis, and another step of anion exchange chromatography followed by gel filtration [Joye 2011]; native enzyme from wheat germs, recombinant His6-tagged enzyme from Escherichia coli by nickel affinity chromatography [Joye 2010]
Names used in Triticum aestivum: NPPr [Joye 2011]; NPP [Joye 2010]; nucleotide pyrophosphatase/phosphodiesterase [Joye 2010]

Protein in Glaesserella parasuis: studied in [Wise 1997]
Natural substrates and products in Glaesserella parasuis: ADP-ribose + H2O -> AMP + phosphoribose [Wise 1997]; coenzyme A + H2O -> ? (low activity) [Wise 1997]; FAD + H2O -> FMN + AMP [Wise 1997]; NAD+ + H2O -> NMN + AMP [Wise 1997]; NADP+ + H2O -> NMN + adenosine 2',5'-phosphate [Wise 1997]
Substrates and products in Glaesserella parasuis: 1,4-dihydronicotinamide adenine dinucleotide + H2O -> 1,4-dihydronicotinamide mononucleotide + 5'-AMP [Wise 1997]; 3-acetylpyridine adenine dinucleotide + H2O -> 3-acetylpyridine riboside 5'-phosphate + 5'-AMP [Wise 1997]; 3-aminopyridine adenine dinucleotide + H2O -> 3-aminopyridine riboside 5'-phosphate + 5'-AMP [Wise 1997]; 3-methylpyridine adenine dinucleotide + H2O -> 3-methylpyridine mononucleotide + 5'-AMP [Wise 1997]; 3-pyridylcarbinol adenine dinucleotide + H2O -> ? [Wise 1997]; GDP-glucose + H2O -> GMP + D-glucose-1-phosphate [Wise 1997]; nicotinamide 1,N6-ethenoadenine dinucleotide + H2O -> NMN + N6-ethenoadenosine 5'-phosphate [Wise 1997]; nicotinamide guanine dinucleotide + H2O -> NMN + GMP [Wise 1997]; nicotinamide hypoxanthine dinucleotide + H2O -> NMN + hypoxanthine monophosphate [Wise 1997]; nicotinic acid adenine dinucleotide + H2O -> nicotinic acid mononucleotide + 5'-AMP [Wise 1997]; pyridine adenine dinucleotide + H2O -> pyridine riboside 5'-phosphate + 5'-AMP [Wise 1997]; thionicotinamide adenine dinucleotide + H2O -> thionicotinamide mononucleotide + 5'-AMP [Wise 1997]; uridine diphosphoglucose + H2O -> UMP + D-glucose-1-phosphate [Wise 1997]
Inhibitors (-) in Glaesserella parasuis: 5'-ADP (competitive inhibition, Ki: 0.0019 mM) [Wise 1997]; 5'-AMP (competitive inhibition, Ki: 0.037 mM) [Wise 1997]; cytidine 5'-diphosphate (competitive inhibition, Ki: 0.0085 mM) [Wise 1997]; GDP (competitive inhibition, Ki: 0.0025 mM) [Wise 1997]; N1-butylnicotinamide chloride (competitive inhibition, Ki: 0.408 mM) [Wise 1997]; N1-heptylnicotinamide chloride (competitive inhibition, Ki: 0.48 mM) [Wise 1997]; N1-hexylnicotinamide chloride (competitive inhibition, Ki: 0.629 mM) [Wise 1997]; N1-octylnicotinamide chloride (competitive inhibition, Ki: 0.287 mM) [Wise 1997]; N1-pentylnicotinamide chloride (competitive inhibition, Ki: 0.297 mM) [Wise 1997]; uridine 5'-diphosphate (competitive inhibition, Ki: 0.0012 mM) [Wise 1997]
Ki in Glaesserella parasuis: 0.0012 mM for uridine 5'-diphosphate (competitive inhibition) [Wise 1997]; 0.0025 mM for GDP (competitive inhibition) [Wise 1997]; 0.0085 mM for cytidine 5'-diphosphate (competitive inhibition) [Wise 1997]; 0.287 mM for N1-octylnicotinamide chloride (competitive inhibition) [Wise 1997]; 0.297 mM for N1-pentylnicotinamide chloride (competitive inhibition) [Wise 1997]; 0.408 mM for N1-butylnicotinamide chloride (competitive inhibition) [Wise 1997]; 0.48 mM for N1-heptylnicotinamide chloride (competitive inhibition) [Wise 1997]; 0.629 mM for N1-hexylnicotinamide chloride (competitive inhibition) [Wise 1997]
KM in Glaesserella parasuis: 0.001 mM for nicotinamide guanine dinucleotide [Wise 1997]; 0.004 mM for NAD+ (biphasic hydrolysis, functions in a manner indicative of negative cooperativity) [Wise 1997]; 0.005 mM for NADP+ [Wise 1997]; 0.015 mM for FAD (does not exhibit negative cooperativity) [Wise 1997]; 0.144 mM for nicotinamide 1,N6-ethenoadenine dinucleotide (does not exhibit negative cooperativity) [Wise 1997]; 0.351 mM for coenzyme A (does not exhibit negative cooperativity) [Wise 1997]
Specific activity in Glaesserella parasuis: 13.5 µmol/min/mg [Wise 1997]
Localisation in Glaesserella parasuis: periplasm [Wise 1997]
Source tissue in Glaesserella parasuis: cell culture (potential growth inhibition by adenosine diphosphate) [Wise 1997]
Subunits in Glaesserella parasuis: monomer (1 * 70000, SDS-PAGE) [Wise 1997]
Molecular weight in Glaesserella parasuis: 70000 Da (gel filtration) [Wise 1997]
Thermal stability in Glaesserella parasuis: 40 °C (below no thermal inactivation within 60 min) [Wise 1997]
Storage in Glaesserella parasuis: -15°C, 0.1 M KCl, 6 months [Wise 1997]
Purification in Glaesserella parasuis: to homogeneity, chromatography techniques [Wise 1997]

Protein in Thermotoga maritima: mazG (Q9X015) [Zhang 2003b]
Substrates and products in Thermotoga maritima: ATP + H2O -> AMP + diphosphate [Zhang 2003b]; CTP + H2O -> CMP + diphosphate [Zhang 2003b]; dATP + H2O -> dAMP + diphosphate [Zhang 2003b]; dCTP + H2O -> dCMP + diphosphate [Zhang 2003b]; dGTP + H2O -> dGMP + diphosphate (dGTP is the best substrate among the deoxyribonucleoside triphosphates) [Zhang 2003b]; dTTP + H2O -> dTMP + diphosphate [Zhang 2003b]; GTP + H2O -> GMP + diphosphate (GTP is the best substrate among the ribonucleoside triphosphates) [Zhang 2003b]; the product of the TM0913 gene, has both nucleoside triphosphate pyrophosphohydrolase and pyrophosphatase activities [Zhang 2003b]; UTP + H2O -> UMP + diphosphate [Zhang 2003b]
Inhibitors (-) in Thermotoga maritima: alpha,beta-methyleneadenosine triphosphate (cannot be hydrolyzed and blocks both NTPase and pyrophosphatase activities) [Zhang 2003b]; diphosphate [Zhang 2003b]
KM in Thermotoga maritima: 0.4 mM for CTP (pH 8.0, 70°C) [Zhang 2003b]; 1 mM for ATP (pH 8.0, 70°C) [Zhang 2003b]; 1 mM for GTP (pH 8.0, 70°C) [Zhang 2003b]; 1 mM for dGTP (pH 8.0, 70°C) [Zhang 2003b]; 1.1 mM for UTP (pH 8.0, 70°C) [Zhang 2003b]; 1.5 mM for dTTP (pH 8.0, 70°C) [Zhang 2003b]; 1.7 mM for dCTP (pH 8.0, 70°C) [Zhang 2003b]; 3.2 mM for dATP (pH 8.0, 70°C) [Zhang 2003b]
kcat in Thermotoga maritima: 0.11 s-1 for CTP (pH 8.0, 70°C) [Zhang 2003b]; 0.18 s-1 for UTP (pH 8.0, 70°C) [Zhang 2003b]; 0.197 s-1 for ATP (pH 8.0, 70°C) [Zhang 2003b]; 0.65 s-1 for dTTP (pH 8.0, 70°C) [Zhang 2003b]; 0.69 s-1 for GTP (pH 8.0, 70°C) [Zhang 2003b]; 0.94 s-1 for dGTP (pH 8.0, 70°C) [Zhang 2003b]; 0.99 s-1 for dCTP (pH 8.0, 70°C) [Zhang 2003b]; 1.12 s-1 for dATP (pH 8.0, 70°C) [Zhang 2003b]
kcat/KM in Thermotoga maritima: 0.16 mM-1 s-1 for UTP (pH 8.0, 70°C) [Zhang 2003b]; 0.198 mM-1 s-1 for ATP (pH 8.0, 70°C) [Zhang 2003b]; 0.298 mM-1 s-1 for CTP (pH 8.0, 70°C) [Zhang 2003b]; 0.35 mM-1 s-1 for dATP (pH 8.0, 70°C) [Zhang 2003b]; 0.44 mM-1 s-1 for dTTP (pH 8.0, 70°C) [Zhang 2003b]; 0.57 mM-1 s-1 for dCTP (pH 8.0, 70°C) [Zhang 2003b]; 0.68 mM-1 s-1 for GTP (pH 8.0, 70°C) [Zhang 2003b]; 0.94 mM-1 s-1 for dGTP (pH 8.0, 70°C) [Zhang 2003b]
Variants in Thermotoga maritima: E41Q/E42Q (significant decrease in the nucleoside triphosphate pyrophosphohydrolase activity and concomitant increase in the pyrophosphatase activity) [Zhang 2003b]; E45Q (significant decrease in the nucleoside triphosphate pyrophosphohydrolase activity and concomitant increase in the pyrophosphatase activity) [Zhang 2003b]; E61Q (significant decrease in the nucleoside triphosphate pyrophosphohydrolase activity and concomitant increase in the pyrophosphatase activity) [Zhang 2003b]; K118A (significant decrease in the nucleoside triphosphate pyrophosphohydrolase activity and concomitant increase in the pyrophosphatase activity) [Zhang 2003b]; R97A/R98A (significant decrease in the nucleoside triphosphate pyrophosphohydrolase activity and concomitant increase in the pyrophosphatase activity) [Zhang 2003b]
Molecular weight in Thermotoga maritima: 29728 Da (mass spectrometry) [Zhang 2003b]
Temperature optimum in Thermotoga maritima: 80 °C [Zhang 2003b]
Temperature range in Thermotoga maritima: 50-90 °C (50°C: about 45% of maximal activity, 90°C: about 95% of maximal activity) [Zhang 2003b]
Thermal stability in Thermotoga maritima: 85 °C (stable at) [Zhang 2003b]
Cloning in Thermotoga maritima: expression in Escherichia coli [Zhang 2003b]
Names used in Thermotoga maritima: MazG [Zhang 2003b]; nucleoside triphosphate pyrophosphohydrolase [Zhang 2003b]; TM0913 [Zhang 2003b]

Protein in Bothrops jararaca: studied in [Santoro 2009]
Substrates and products in Bothrops jararaca: ADP + H2O -> AMP + phosphate (5fold lower activity compared to ATP) [Santoro 2009]; ATP + H2O -> ADP + phosphate (the specific activity of NPP for ATP is about 5fold higher than that of ADP) [Santoro 2009]; ATP + H2O -> AMP + diphosphate [Santoro 2009]; bis(4-nitrophenyl) phosphate + H2O -> 4-nitrophenylphosphate + 4-nitrophenol [Santoro 2009]; CDP + H2O -> CMP + phosphate [Santoro 2009]; CTP + H2O -> CDP + phosphate [Santoro 2009]; dATP + H2O -> dADP + phosphate [Santoro 2009]; dCDP + H2O -> dCMP + phosphate [Santoro 2009]; dCTP + H2O -> dCDP + phosphate [Santoro 2009]; dGDP + H2O -> dGMP + phosphate [Santoro 2009]; dGTP + H2O -> dGDP + phosphate [Santoro 2009]; GDP + H2O -> GMP + phosphate [Santoro 2009]; GTP + H2O -> GDP + phosphate [Santoro 2009]; IDP + H2O -> IMP + phosphate [Santoro 2009]; ITP + H2O -> IDP + phosphate [Santoro 2009]; the enzyme is not active upon AMP, GMP, dAMP, IMP, CMP, dGMP, dADP, TDP, TMP, UMP, dCMP, 3'-AMP, cAMP, and 4-nitrophenyl phosphate [Santoro 2009]; the enzyme preferentially hydrolyzes nucleoside 5'-triphosphates over nucleoside 5'-diphosphates [Santoro 2009]; p-nitrophenyl 5'-thymidine monophosphate + H2O -> 4-nitrophenol + TMP [Santoro 2009]; TTP + H2O -> TDP + phosphate [Santoro 2009]; UDP + H2O -> UMP + phosphate [Santoro 2009]; UTP + H2O -> UDP + phosphate (highest rate of hydrolysis) [Santoro 2009]
Inhibitors (-) in Bothrops jararaca: dithiothreitol (less than 20% residual activity at 40 mM dithiothreitol using ATP as substrate, less than 10% residual activity at 40 mM dithiothreitol using ADP as substrate, less than 50% residual activity at 40 mM dithiothreitol using bis(4-nitrophenyl) phosphate as substrate) [Santoro 2009]; EDTA (less than 20% residual activity at 40 mM EDTA using ATP as substrate, less than 10% residual activity at 40 mM EDTA using ADP as substrate, about 40% residual activity at 40 mM EDTA using bis(4-nitrophenyl) phosphate as substrate) [Santoro 2009]; phenylmethylsulfonyl fluoride does not modify the catalytic activity of NPP [Santoro 2009]; Sodium fluoride (about 30% residual activity at 40 mM sodium fluoride using ATP as substrate, less than 60% residual activity at 40 mM sodium fluoride using ADP or bis(4-nitrophenyl) phosphate as substrate) [Santoro 2009]
KM in Bothrops jararaca: 0.85 mM for p-nitrophenyl 5'-thymidine monophosphate (in 0.1 M glycine-NaOH, pH 8.9, at 37°C) [Santoro 2009]; 21.88 mM for bis(4-nitrophenyl) phosphate (in 0.1 M glycine-NaOH, pH 8.9, at 37°C) [Santoro 2009]
kcat in Bothrops jararaca: 44000 s-1 for bis(4-nitrophenyl) phosphate (in 0.1 M glycine.NaOH, pH 8.9, at 37°C) [Santoro 2009]; 960000 s-1 for p-nitrophenyl 5'-thymidine monophosphate (in 0.1 M glycine.NaOH, pH 8.9, at 37°C) [Santoro 2009]
kcat/KM in Bothrops jararaca: 2000 mM-1 s-1 for bis(4-nitrophenyl) phosphate (in 0.1 M glycine-NaOH, pH 8.9, at 37°C) [Santoro 2009]; 11000000 mM-1 s-1 for S-5'-deoxyadenosylglutathione (in 0.1 M glycine-NaOH, pH 8.9, at 37°C) [Santoro 2009]
Specific activity in Bothrops jararaca: 0.16 µmol/min/mg (crude enzyme, using ADP as substrate, in 0.1 M glycine-NaOH, pH 8.9, at 37°C) [Santoro 2009]; 0.17 µmol/min/mg (crude enzyme, using ATP as substrate, in 0.1 M glycine-NaOH, pH 8.9, at 37°C) [Santoro 2009]; 0.67 µmol/min/mg (crude enzyme, using bis(4-nitrophenyl) phosphate as substrate, in 0.1 M glycine-NaOH, pH 8.9, at 37°C) [Santoro 2009]; 1.3 µmol/min/mg (after 8.3fold purification, using ADP as substrate, in 0.1 M glycine-NaOH, pH 8.9, at 37°C) [Santoro 2009]; 10.3 µmol/min/mg (after 61.6fold purification, using ATP as substrate, in 0.1 M glycine-NaOH, pH 8.9, at 37°C) [Santoro 2009]; 242 µmol/min/mg (after 362.5fold purification, using bis(4-nitrophenyl) phosphate as substrate, in 0.1 M glycine-NaOH, pH 8.9, at 37°C) [Santoro 2009]
Function in Bothrops jararaca: physiological function (the enzyme inhibits ADP-induced platelet aggregation, whereas thrombin-induced platelet aggregation is only slightly attenuated) [Santoro 2009]
Source tissue in Bothrops jararaca: venom [Santoro 2009]
Molecular weight in Bothrops jararaca: 288000 Da (gel filtration) [Santoro 2009]
Purification in Bothrops jararaca: blue-Sepharose column chromatography, oligo-dT cellulose column chromatography, and Sephacryl S-300 gel filtration [Santoro 2009]
Names used in Bothrops jararaca: NPP [Santoro 2009]; nucleotide pyrophosphatase/phosphodiesterase [Santoro 2009]

Protein in Haemophilus influenzae: studied in [Kahn 1996]
Natural substrates and products in Haemophilus influenzae: FAD + H2O -> FMN + AMP [Kahn 1996]; NAD+ + H2O -> NMN + AMP [Kahn 1996]
Substrates and products in Haemophilus influenzae: 1,4-dihydronicotinamide adenine dinucleotide + H2O -> 1,4-dihydronicotinamide mononucleotide + 5'-AMP [Kahn 1996]; 3-acetylpyridine adenine dinucleotide + H2O -> 3-acetylpyridine riboside 5'-phosphate + 5'-AMP [Kahn 1996]; 3-aminopyridine 1,N6-ethenoadenine dinucleotide + H2O -> 3-aminopyridine riboside + N6-etheneadenosine 5'-phosphate [Kahn 1996]; 3-aminopyridine adenine dinucleotide + H2O -> 3-aminopyridine riboside 5'-phosphate + 5'-AMP [Kahn 1996]; nicotinamide 1,N6-ethenoadenine dinucleotide + H2O -> NMN + N6-ethenoadenosine 5'-phosphate [Kahn 1996]; nicotinamide guanine dinucleotide + H2O -> NMN + GMP [Kahn 1996]; nicotinamide hypoxanthine dinucleotide + H2O -> NMN + hypoxanthine monophosphate [Kahn 1996]; nicotinic acid adenine dinucleotide + H2O -> nicotinic acid mononucleotide + 5'-AMP [Kahn 1996]; pyridine adenine dinucleotide + H2O -> pyridine riboside 5'-phosphate + 5'-AMP [Kahn 1996]
Inhibitors (-) in Haemophilus influenzae: 2,3-Butanedione (inactivation half-life: 21.8 min at 0.1 mM) [Kahn 1996]; 5'-ADP (Ki: 0.0016 mM) [Kahn 1996]; 5'-AMP (biphasic kinetics abolished in the presence of 0.2 mM, Ki: 0.015 mM) [Kahn 1996]; adenosine 5'-sulfate (Ki: 0.052 mM) [Kahn 1996]; GMP (Ki: 0.022 mM) [Kahn 1996]; N-ethyl-5-phenylisoxazolium-3'-sulfonate (Woodward's reagent, inactivation half-life: 16 min at 0.05 mM) [Kahn 1996]
Ki in Haemophilus influenzae: 0.022 mM for GMP [Kahn 1996]; 0.052 mM for adenosine 5'-sulfate [Kahn 1996]
KM in Haemophilus influenzae: 0.003 mM for pyridine adenine dinucleotide [Kahn 1996]; 0.005 mM for NAD+ (biphasic hydrolysis, functions in a manner indicative of negative cooperativity) [Kahn 1996]; 0.006 mM for 3-acetylpyridine adenine dinucleotide [Kahn 1996]; 0.008 mM for nicotinic acid adenine dinucleotide [Kahn 1996]; 0.011 mM for 1,4-dihydronicotinamide adenine dinucleotide [Kahn 1996]; 0.015 mM for nicotinamide hypoxanthine dinucleotide [Kahn 1996]; 0.02 mM for FAD [Kahn 1996]; 0.026 mM for nicotinamide 1,N6-ethenoadenine dinucleotide [Kahn 1996]; 0.056 mM for 3-Aminopyridine adenine dinucleotide [Kahn 1996]; 0.632 mM for 3-aminopyridine 1,N6-ethenoadenine dinucleotide [Kahn 1996]; 1.29 mM for 3-aminopyridine 1,N6-ethenoadenine dinucleotide [Kahn 1996]
Specific activity in Haemophilus influenzae: 3500 µmol/min/mg [Kahn 1996]
Source tissue in Haemophilus influenzae: cell culture (growth inhibition by AMP, ADP when NAD serves as V-factor) [Kahn 1996]
Post-translational modification in Haemophilus influenzae: glycoprotein (16% carbohydrate by weight) [Kahn 1996]
Subunits in Haemophilus influenzae: monomer (1 * 67800, SDS-PAGE) [Kahn 1996]
Molecular weight in Haemophilus influenzae: 67800 Da (gel filtration) [Kahn 1996]; 104800-108100 Da (in the presence of 0.1-0.4 mM NAD, gel filtration) [Kahn 1996]
pH optimum in Haemophilus influenzae: 8-9 [Kahn 1996]
Stability in Haemophilus influenzae: thermolabile [Kahn 1996]
Purification in Haemophilus influenzae: to homogeneity, chromatography techniques [Kahn 1996]

References:
[Belli 1994] Belli, S.I.; Goding, J.W. Biochemical characterization of human PC-1, an enzyme possessing alkaline phosphodiesterase I and nucleotide pyrophosphatase activities (1994), Eur. J. Biochem., 226, 433-443.
[Wise 1997] Wise, D.J.; Anderson, C.D.; Anderson, B.M. Characterization of H. parasuis periplasmic nucleotide pyrophosphatase as a potential target enzyme for inhibition of growth (1997), Vet. Microbiol., 58, 261-276.
[Kahn 1996] Kahn, D.W.; Anderson, B.M. Characterization of Haemophilus influenzae nucleotide pyrophosphatase. An enzyme of critical importance for growth of the organism (1996), J. Biol. Chem., 261, 6016-6025.
[Abney 1976] Abney, E.R.; Evans, W.H.; Parkhouse, R.M.E. Location of nucleotide pyrophosphatase and alkaline phosphodiesterase activities on the lymphocyte surface membrane (1976), Biochem. J., 159, 293-299.
[Evans 1973] Evans, W.H.; Hood, D.; Gurd, J.W. Purification and properties of a mouse liver plasma-membrane glycoprotein hydrolysing nucleotide pyrophosphate and phosphodiester bonds (1973), Biochem. J., 135, 819-826.
[Gijsbers 2003] Gijsbers, R.; Ceulemans, H.; Bollen, M. Functional characterization of the non-catalytic ectodomains of the nucleotide pyrophosphatase/phosphodiesterase NPP1 (2003), Biochem. J., 371, 321-330.
[Gijsbers 2001] Gijsbers, R.; Ceulemans, H.; Stalmans, W.; Bollen, M. Structural and catalytic similarities between nucleotide pyrophosphatases/phosphodiesterases and alkaline phosphatases (2001), J. Biol. Chem., 276, 1361-1368.
[Cimpean 2004] Cimpean, A.; Stefan, C.; Gijsbers, R.; Stalmans, W.; Bollen, M. Substrate-specifying determinants of the nucleotide pyrophosphatases/phosphodiesterases NPP1 and NPP2 (2004), Biochem. J., 381, 71-77.
[Zalatan 2006] Zalatan, J.G.; Fenn, T.D.; Brunger, A.T.; Herschlag, D. Structural and functional comparisons of nucleotide pyrophosphatase/phosphodiesterase and alkaline phosphatase: implications for mechanism and evolution (2006), Biochemistry, 45, 9788-9803.
[Yamada 2006] Yamada, T.; Kawano, H.; Koshizuka, Y.; Fukuda, T.; Yoshimura, K.; Kamekura, S.; Saito, T.; Ikeda, T.; Kawasaki, Y.; Azuma, Y.; Ikegawa, S.; Hoshi, K.; Chung, U.I.; Nakamura, K.; Kato, S.; Kawaguchi, H. Carminerin contributes to chondrocyte calcification during endochondral ossification (2006), Nat. Med., 12, 665-670.
[Simao 2010] Simao, A.M.; Yadav, M.C.; Narisawa, S.; Bolean, M.; Pizauro, J.M.; Hoylaerts, M.F.; Ciancaglini, P.; Millan, J.L. Proteoliposomes harboring alkaline phosphatase and nucleotide pyrophosphatase as matrix vesicle biomimetics (2010), J. Biol. Chem., 285, 7598-7609.
[Santoro 2009] Santoro, M.L.; Vaquero, T.S.; Leme, A.F.; Serrano, S.M. NPP-BJ, a nucleotide pyrophosphatase/phosphodiesterase from Bothrops jararaca snake venom, inhibits platelet aggregation (2009), Toxicon, 54, 499-512.
[Joye 2011] Joye, I.J.; Belien, T.; Brijs, K.; Soetaert, W.; Delcour, J.A. Mutational analysis of wheat (Triticum aestivum L.) nucleotide pyrophosphatase/phosphodiesterase shows the role of six amino acids in the catalytic mechanism (2011), Appl. Microbiol. Biotechnol., 90, 173-180.
[Joye 2010] Joye, I.; Belien, T.; Brijs, K.; Proost, P.; Soetaert, W.; Delcour, J. Characterisation of the first wheat (Triticum aestivum L.) nucleotide pyrophosphatase/phosphodiesterase resembling mammalian counterparts (2010), J. Cereal Sci., 51, 326-336.
[Zhang 2003b] Zhang, J.; Zhang, Y.; Inouye, M. Thermotoga maritima MazG protein has both nucleoside triphosphate pyrophosphohydrolase and pyrophosphatase activities (2003), J. Biol. Chem., 278, 21408-21414 .
[Lee 2017] Lee, S.Y.; Mueller, C.E. Nucleotide pyrophosphatase/phosphodiesterase 1 (NPP1) and its inhibitors (2017), MedChemComm, 8, 823-840 .